Ligand: SEMA7A
Organism: Homo sapiens
Protein name: Semaphorin-7A

Receptors in cell-cell communication lists:
- PLXNC1 (Plexin-C1): listed by Baccin 2019 (via LIANA), CellChatDB (via LIANA), CellChatDB v2, CellPhoneDB (via LIANA), CellPhoneDB v5, CellTalkDB, Cellinker (via LIANA), ConnectomeDB2025, EMBRACE (via LIANA), HPMR (via LIANA), ICELLNET (via LIANA), ICELLNET v2, LIANA consensus, LRdb, NicheNet v1, NicheNet v2, OmniPath ligrecextra, Ramilowski 2015, connectomeDB2020, iTALK; SEMA7 signalling; cell-cell contact; Signaling by Semaphorin; ligand-receptor; Semaphorin; plasma membrane ligand; literature supported; stimulation; PMID 27533782, 22325954, 17671519, 10520995, 20727575, 26633812
- ITGA1 (Integrin alpha-1): listed by CellTalkDB, ConnectomeDB2025, EMBRACE (via LIANA), LRdb, NicheNet v1, NicheNet v2, OmniPath ligrecextra, Ramilowski 2015, connectomeDB2020, iTALK; plasma membrane ligand; inferred from the human pair; literature supported; predicted; PMID 7377534, 17377534
- ITGB1 (Integrin beta-1): listed by CellTalkDB, ConnectomeDB2025, EMBRACE (via LIANA), LRdb, NicheNet v1, NicheNet v2, OmniPath ligrecextra, Ramilowski 2015, connectomeDB2020, iTALK; plasma membrane ligand; inferred from the human pair; literature supported; predicted; stimulation; PMID 7377534, 17377534
- ITGA1+ITGB1: listed by CellChatDB (via LIANA), CellPhoneDB (via LIANA), Cellinker (via LIANA), ICELLNET (via LIANA), LIANA consensus
- ITGB1+ITGA1: listed by CellChatDB v2, CellPhoneDB v5, ICELLNET v2; SEMA7 signalling; cell-cell contact; Signaling by Semaphorin; ligand-receptor; Cell adhesion; PMID 22325954, 17671519
- UNC5D (Netrin receptor UNC5D): listed by Cellinker (via LIANA), NicheNet v2